SOCS5 (suppressor of cytokine signaling 5)
Signalling relations curated in SPIKE. Organism: Homo sapiens.

- Member of: SOCS (family)
- Upstream: MIR21 inhibits (-) SOCS5. activity assay [Frankel 2008, PMID 17991735]
- Interacts with: ELOC (Y2H) [PMID 16643902]; ALK (Y2H) [PMID 17145710]